3-(5-(4-(cyclopentyloxy)-2-hydroxybenzoyl)-2-((3-hydroxy-1,2-benzisoxazol-6-yl)methoxy)phenyl)propionic acid
Mus musculus, Comparative Toxicogenomics Database, MeSH C568912

Interactions in context:
- 3-(5-(4-(cyclopentyloxy)-2-hydroxybenzoyl)-2-((3-hydroxy-1,2-benzisoxazol-6-yl)methoxy)phenyl)propionic acid inhibits the reaction [1-Naphthylisothiocyanate results in increased expression of BCL2 mRNA] (PMID 36460194)
- [C188-9 compound co-treated with 3-(5-(4-(cyclopentyloxy)-2-hydroxybenzoyl)-2-((3-hydroxy-1,2-benzisoxazol-6-yl)methoxy)phenyl)propionic acid] inhibits the reaction [1-Naphthylisothiocyanate results in increased expression of BCL2 mRNA] (PMID 36460194)
- 3-(5-(4-(cyclopentyloxy)-2-hydroxybenzoyl)-2-((3-hydroxy-1,2-benzisoxazol-6-yl)methoxy)phenyl)propionic acid inhibits the reaction [lipopolysaccharide, E coli O55-B5 results in increased expression of CASP1 mRNA] (PMID 39389441)
- 4-hydroxybenzoic acid promotes the reaction [3-(5-(4-(cyclopentyloxy)-2-hydroxybenzoyl)-2-((3-hydroxy-1,2-benzisoxazol-6-yl)methoxy)phenyl)propionic acid inhibits the reaction [lipopolysaccharide, E coli O55-B5 results in increased expression of CASP1 mRNA]] (PMID 39389441)
- [3-(5-(4-(cyclopentyloxy)-2-hydroxybenzoyl)-2-((3-hydroxy-1,2-benzisoxazol-6-yl)methoxy)phenyl)propionic acid co-treated with C188-9 compound] inhibits the reaction [1-Naphthylisothiocyanate results in increased expression of CCL2 mRNA] (PMID 36460194)
- 3-(5-(4-(cyclopentyloxy)-2-hydroxybenzoyl)-2-((3-hydroxy-1,2-benzisoxazol-6-yl)methoxy)phenyl)propionic acid inhibits the reaction [1-Naphthylisothiocyanate results in increased expression of CCL2 mRNA] (PMID 36460194)
- [3-(5-(4-(cyclopentyloxy)-2-hydroxybenzoyl)-2-((3-hydroxy-1,2-benzisoxazol-6-yl)methoxy)phenyl)propionic acid co-treated with C188-9 compound] inhibits the reaction [1-Naphthylisothiocyanate results in increased expression of CXCL1 mRNA] (PMID 36460194)
- [3-(5-(4-(cyclopentyloxy)-2-hydroxybenzoyl)-2-((3-hydroxy-1,2-benzisoxazol-6-yl)methoxy)phenyl)propionic acid co-treated with C188-9 compound] inhibits the reaction [1-Naphthylisothiocyanate results in increased expression of CXCL10 mRNA] (PMID 36460194)
- 3-(5-(4-(cyclopentyloxy)-2-hydroxybenzoyl)-2-((3-hydroxy-1,2-benzisoxazol-6-yl)methoxy)phenyl)propionic acid inhibits the reaction [1-Naphthylisothiocyanate results in increased expression of CXCL10 mRNA] (PMID 36460194)
- [3-(5-(4-(cyclopentyloxy)-2-hydroxybenzoyl)-2-((3-hydroxy-1,2-benzisoxazol-6-yl)methoxy)phenyl)propionic acid co-treated with C188-9 compound] inhibits the reaction [1-Naphthylisothiocyanate results in increased expression of CXCL2 mRNA] (PMID 36460194)
- 3-(5-(4-(cyclopentyloxy)-2-hydroxybenzoyl)-2-((3-hydroxy-1,2-benzisoxazol-6-yl)methoxy)phenyl)propionic acid inhibits the reaction [1-Naphthylisothiocyanate results in increased expression of CXCL2 mRNA] (PMID 36460194)
- [3-(5-(4-(cyclopentyloxy)-2-hydroxybenzoyl)-2-((3-hydroxy-1,2-benzisoxazol-6-yl)methoxy)phenyl)propionic acid co-treated with C188-9 compound] inhibits the reaction [1-Naphthylisothiocyanate results in increased expression of FAS mRNA] (PMID 36460194)
- 3-(5-(4-(cyclopentyloxy)-2-hydroxybenzoyl)-2-((3-hydroxy-1,2-benzisoxazol-6-yl)methoxy)phenyl)propionic acid inhibits the reaction [1-Naphthylisothiocyanate results in increased expression of FAS mRNA] (PMID 36460194)
- [3-(5-(4-(cyclopentyloxy)-2-hydroxybenzoyl)-2-((3-hydroxy-1,2-benzisoxazol-6-yl)methoxy)phenyl)propionic acid co-treated with C188-9 compound] inhibits the reaction [1-Naphthylisothiocyanate results in increased activity of GPT protein] (PMID 36460194)
- 3-(5-(4-(cyclopentyloxy)-2-hydroxybenzoyl)-2-((3-hydroxy-1,2-benzisoxazol-6-yl)methoxy)phenyl)propionic acid inhibits the reaction [1-Naphthylisothiocyanate results in increased activity of GPT protein] (PMID 36460194)
- 3-(5-(4-(cyclopentyloxy)-2-hydroxybenzoyl)-2-((3-hydroxy-1,2-benzisoxazol-6-yl)methoxy)phenyl)propionic acid inhibits the reaction [lipopolysaccharide, E coli O55-B5 results in increased expression of IL1B mRNA] (PMID 39389441)
- 4-hydroxybenzoic acid promotes the reaction [3-(5-(4-(cyclopentyloxy)-2-hydroxybenzoyl)-2-((3-hydroxy-1,2-benzisoxazol-6-yl)methoxy)phenyl)propionic acid inhibits the reaction [lipopolysaccharide, E coli O55-B5 results in increased expression of IL1B mRNA]] (PMID 39389441)
- 3-(5-(4-(cyclopentyloxy)-2-hydroxybenzoyl)-2-((3-hydroxy-1,2-benzisoxazol-6-yl)methoxy)phenyl)propionic acid inhibits the reaction [1-Naphthylisothiocyanate results in increased expression of and results in increased phosphorylation of JUN protein] (PMID 36460194)
- [C188-9 compound co-treated with 3-(5-(4-(cyclopentyloxy)-2-hydroxybenzoyl)-2-((3-hydroxy-1,2-benzisoxazol-6-yl)methoxy)phenyl)propionic acid] inhibits the reaction [1-Naphthylisothiocyanate results in increased expression of and results in increased phosphorylation of JUN protein] (PMID 36460194)
- 3-(5-(4-(cyclopentyloxy)-2-hydroxybenzoyl)-2-((3-hydroxy-1,2-benzisoxazol-6-yl)methoxy)phenyl)propionic acid affects the reaction [lipopolysaccharide, E coli O55-B5 affects the expression of LY96 mRNA] (PMID 39389441)
- 4-hydroxybenzoic acid affects the reaction [3-(5-(4-(cyclopentyloxy)-2-hydroxybenzoyl)-2-((3-hydroxy-1,2-benzisoxazol-6-yl)methoxy)phenyl)propionic acid affects the reaction [lipopolysaccharide, E coli O55-B5 affects the expression of LY96 mRNA]] (PMID 39389441)
- [3-(5-(4-(cyclopentyloxy)-2-hydroxybenzoyl)-2-((3-hydroxy-1,2-benzisoxazol-6-yl)methoxy)phenyl)propionic acid co-treated with C188-9 compound] inhibits the reaction [1-Naphthylisothiocyanate results in increased phosphorylation of MAPK8 protein] (PMID 36460194)
- 3-(5-(4-(cyclopentyloxy)-2-hydroxybenzoyl)-2-((3-hydroxy-1,2-benzisoxazol-6-yl)methoxy)phenyl)propionic acid inhibits the reaction [1-Naphthylisothiocyanate results in increased phosphorylation of MAPK8 protein] (PMID 36460194)
- 3-(5-(4-(cyclopentyloxy)-2-hydroxybenzoyl)-2-((3-hydroxy-1,2-benzisoxazol-6-yl)methoxy)phenyl)propionic acid inhibits the reaction [1-Naphthylisothiocyanate results in increased expression of MPO protein] (PMID 36460194)
- 3-(5-(4-(cyclopentyloxy)-2-hydroxybenzoyl)-2-((3-hydroxy-1,2-benzisoxazol-6-yl)methoxy)phenyl)propionic acid inhibits the reaction [lipopolysaccharide, E coli O55-B5 results in increased expression of NLRP3 mRNA] (PMID 39389441)
- 4-hydroxybenzoic acid promotes the reaction [3-(5-(4-(cyclopentyloxy)-2-hydroxybenzoyl)-2-((3-hydroxy-1,2-benzisoxazol-6-yl)methoxy)phenyl)propionic acid inhibits the reaction [lipopolysaccharide, E coli O55-B5 results in increased expression of NLRP3 mRNA]] (PMID 39389441)
- 3-(5-(4-(cyclopentyloxy)-2-hydroxybenzoyl)-2-((3-hydroxy-1,2-benzisoxazol-6-yl)methoxy)phenyl)propionic acid inhibits the reaction [1-Naphthylisothiocyanate results in increased expression of SOCS3 mRNA] (PMID 36460194)
- 3-(5-(4-(cyclopentyloxy)-2-hydroxybenzoyl)-2-((3-hydroxy-1,2-benzisoxazol-6-yl)methoxy)phenyl)propionic acid inhibits the reaction [1-Naphthylisothiocyanate results in increased phosphorylation of STAT3 protein] (PMID 36460194)
- 3-(5-(4-(cyclopentyloxy)-2-hydroxybenzoyl)-2-((3-hydroxy-1,2-benzisoxazol-6-yl)methoxy)phenyl)propionic acid affects the reaction [4-hydroxybenzoic acid affects the reaction [lipopolysaccharide, E coli O55-B5 affects the expression of TLR4 mRNA]] (PMID 39389441)
- 3-(5-(4-(cyclopentyloxy)-2-hydroxybenzoyl)-2-((3-hydroxy-1,2-benzisoxazol-6-yl)methoxy)phenyl)propionic acid affects the reaction [lipopolysaccharide, E coli O55-B5 affects the expression of TLR4 mRNA] (PMID 39389441)

Effects on cell and tissue processes:
- [3-(5-(4-(cyclopentyloxy)-2-hydroxybenzoyl)-2-((3-hydroxy-1,2-benzisoxazol-6-yl)methoxy)phenyl)propionic acid co-treated with C188-9 compound] inhibits the reaction [1-Naphthylisothiocyanate results in increased alkaline phosphatase activity], in Serum (PMID 36460194)
- 3-(5-(4-(cyclopentyloxy)-2-hydroxybenzoyl)-2-((3-hydroxy-1,2-benzisoxazol-6-yl)methoxy)phenyl)propionic acid inhibits the reaction [1-Naphthylisothiocyanate results in increased alkaline phosphatase activity], in Serum (PMID 36460194)
- [3-(5-(4-(cyclopentyloxy)-2-hydroxybenzoyl)-2-((3-hydroxy-1,2-benzisoxazol-6-yl)methoxy)phenyl)propionic acid co-treated with C188-9 compound] inhibits the reaction [1-Naphthylisothiocyanate results in increased L-aspartate:2-oxoglutarate aminotransferase activity], in Serum (PMID 36460194)
- 3-(5-(4-(cyclopentyloxy)-2-hydroxybenzoyl)-2-((3-hydroxy-1,2-benzisoxazol-6-yl)methoxy)phenyl)propionic acid inhibits the reaction [1-Naphthylisothiocyanate results in increased L-aspartate:2-oxoglutarate aminotransferase activity], in Serum (PMID 36460194)
- 3-(5-(4-(cyclopentyloxy)-2-hydroxybenzoyl)-2-((3-hydroxy-1,2-benzisoxazol-6-yl)methoxy)phenyl)propionic acid inhibits the reaction [1-Naphthylisothiocyanate results in increased neutrophil migration], in Liver (PMID 36460194)
